TENM4
Organism: Homo sapiens
Protein name: Teneurin-4

Ligands in cell-cell communication lists:
- ADGRL1 (Adhesion G protein-coupled receptor L1): listed by ConnectomeDB2025; most lists have ligand and receptor the other way round; inferred from the human pair; PMID 24273166